a beta-D-galactosyl-(1<->1')-N-acylsphing-4-enine + CMP-N-acetyl-beta-neuraminate = a ganglioside GM4 (d18:1(4E)) + CMP + H(+)
Rhea reaction RHEA:47600

Left side:
- a beta-D-galactosyl-(1<->1')-N-acylsphing-4-enine [N-acyl-β-D-galactosylsphingosine]: CHEBI:18390; formula C25H46NO8R, charge 0; SMILES *C(=O)N[C@@H](CO[C@@H]1O[C@H](CO)[C@H](O)[C@H](O)[C@H]1O)[C@H](O)/C=C/CCCCCCCCCCCCC
- CMP-N-acetyl-beta-neuraminate [CMP-N-acetyl-β-neuraminate(2−)]: CHEBI:57812; formula C20H29N4O16P, charge -2; SMILES CC(=O)N[C@H]1[C@H]([C@H](O)[C@H](O)CO)O[C@](OP(=O)([O-])OC[C@H]2O[C@@H](n3ccc(N)nc3=O)[C@H](O)[C@@H]2O)(C(=O)[O-])C[C@@H]1O
Right side:
- a ganglioside GM4 (d18:1(4E)) [N-acetyl-α-neuraminosyl-(2→3)-β-D-galactosylceramide(1−)]: CHEBI:78482; formula C36H62N2O16R, charge -1; SMILES *C(=O)N[C@@H](CO[C@@H]1O[C@H](CO)[C@H](O)[C@H](O[C@]2(C(=O)[O-])C[C@H](O)[C@@H](NC(C)=O)[C@H]([C@H](O)[C@H](O)CO)O2)[C@H]1O)[C@H](O)/C=C/CCCCCCCCCCCCC
- CMP [cytidine 5'-monophosphate(2−)]: CHEBI:60377; formula C9H12N3O8P, charge -2; SMILES Nc1ccn([C@@H]2O[C@H](COP(=O)([O-])[O-])[C@@H](O)[C@H]2O)c(=O)n1
- H(+) [hydron]: CHEBI:15378; formula H, charge 1; SMILES [H+]
Reaction SMILES (left to right): *C(=O)N[C@@H](CO[C@@H]1O[C@H](CO)[C@H](O)[C@H](O)[C@H]1O)[C@H](O)/C=C/CCCCCCCCCCCCC.[H][C@@]1([C@H](O)[C@H](O)CO)O[C@](OP(=O)([O-])OC[C@H]2O[C@@H](N3C=CC(N)=NC3=O)[C@H](O)[C@@H]2O)(C(=O)[O-])C[C@H](O)[C@H]1NC(C)=O>>*C(=O)N[C@@H](CO[C@@H]1O[C@H](CO)[C@H](O)[C@H](O[C@]2(C(=O)[O-])C[C@H](O)[C@@H](NC(C)=O)[C@]([H])([C@H](O)[C@H](O)CO)O2)[C@H]1O)[C@H](O)/C=C/CCCCCCCCCCCCC.NC1=NC(=O)N([C@@H]2O[C@H](COP(=O)([O-])[O-])[C@@H](O)[C@H]2O)C=C1.[H+]
Status: approved, chemically balanced.
Cross-references: MetaCyc RXN-18291
Specific form of: a beta-D-Gal-(1<->1')-ceramide + CMP-N-acetyl-beta-neuraminate = N-acetyl-alpha-neuraminosyl-(2->3)-beta-D-galactosyl-(1<->1')-ceramide + CMP + H(+) (RHEA:41780)

Enzymes curated in Swiss-Prot (1 proteins, 1 organisms):
- Homo sapiens (Human): ST3GAL5, Lactosylceramide alpha-2,3-sialyltransferase (Q9UNP4; physiological direction left-to-right; curator inference; PMID:16934889)

Literature: PMID:16934889
